Organism: Homo sapiens
Source: Almen2009, classes

Members (4):
1. NKAIN1, NKAIN2, NKAIN3, NKAIN4

Category: AuxillaryTransportUnit;NKAIN